Copper Sulfate
Platichthys flesus, Comparative Toxicogenomics Database, MeSH D019327

Copper Sulfate results in increased expression of mRNA:
- DIABLO, GSR, GSTA (PMID 19945177)

Interactions in context:
- [Benzo(a)pyrene co-treated with Estradiol co-treated with Copper Sulfate] results in increased expression of CYP1A mRNA (PMID 19945177)
- [Benzo(a)pyrene co-treated with Estradiol co-treated with Copper Sulfate] results in increased expression of DIABLO mRNA (PMID 19945177)
- [Benzo(a)pyrene co-treated with Estradiol co-treated with Copper Sulfate] results in increased expression of GSR mRNA (PMID 19945177)
- [Benzo(a)pyrene co-treated with Estradiol co-treated with Copper Sulfate] results in increased expression of GSTA mRNA (PMID 19945177)
- [Benzo(a)pyrene co-treated with Estradiol co-treated with Copper Sulfate] results in increased expression of SOD1 mRNA (PMID 19945177)
